Akap10 (MGI:MGI:1890218)
GO-CAM causal activity model. Organism: Mus musculus.

Annotated activities:
- Akap10 acts causally upstream of or within intracellular protein localization [PMID 11248059]
- Akap10 has protein kinase A binding [PMID 9326583]
Other statements:
- Akap10 (located in mitochondrion (part of brain)) [PMID 14651853]
- Akap10 (located in mitochondrion (part of heart)) [PMID 14651853]
- Akap10 (located in mitochondrion (part of liver)) [PMID 14651853]
- Akap10 (located in mitochondrion (part of metanephros)) [PMID 14651853]
- Akap10 (located in mitochondrion) [PMID 18614015]